Adenosylcobalamin biosynthesis in Methanosarcina barkeri (strain Fusaro / DSM 804)

Class: Cofactor biosynthesis

Member: Putative cobalt transport protein CbiM 1, gene cbiM1 (Mbar_A1216), UniProt Q46D59
  Location: Cell membrane; Multi-pass membrane protein
  Function: Part of the energy-coupling factor (ECF) transporter complex CbiMNOQ involved in cobalt import.
  Evidence for the pathway: by sequence model
Member: Putative cobalt transport protein CbiM 2, gene cbiM2 (Mbar_A2145), UniProt Q46AL8
  Location: Cell membrane; Multi-pass membrane protein
  Function: Part of the energy-coupling factor (ECF) transporter complex CbiMNOQ involved in cobalt import.
  Evidence for the pathway: by sequence model
Member: Probable cobyric acid synthase, gene cobQ (Mbar_A3191), UniProt Q466W7
  Function: Catalyzes amidations at positions B, D, E, and G on adenosylcobyrinic A,C-diamide. NH(2) groups are provided by glutamine, and one molecule of ATP is hydrogenolyzed for each amidation.
  Evidence for the pathway: by sequence model

Sub-pathway: cob(II)yrinate a,c-diamide from sirohydrochlorin (anaerobic route)
Step 1 of 10: Sirohydrochlorin cobaltochelatase, gene cbiX, UniProt P61816, EC 4.99.1.3, 4.99.1.11
  Co-sirohydrochlorin + 2 H(+) = sirohydrochlorin + Co(2+) [RHEA:15893] PMID:12686546
  Ni-sirohydrochlorin + 2 H(+) = sirohydrochlorin + Ni(2+) [RHEA:52796] PMID:28225763
  Evidence for the pathway: experimental (PMID:12686546)
Step 6 of 10: Cobalt-precorrin-5B C(1)-methyltransferase, gene cbiD (Mbar_A1493), UniProt Q46CE4, EC 2.1.1.195
  Co-precorrin-5B + S-adenosyl-L-methionine = Co-precorrin-6A + S-adenosyl-L-homocysteine [RHEA:26285]
  Function: Catalyzes the methylation of C-1 in cobalt-precorrin-5B to form cobalt-precorrin-6A.
  Evidence for the pathway: by sequence model
Step 10 of 10: Cobyrinate a,c-diamide synthase, gene cbiA (Mbar_A0348), UniProt Q46FL0, EC 6.3.5.11, 6.3.5.12
  cob(II)yrinate + 2 L-glutamine + 2 ATP + 2 H2O = cob(II)yrinate a,c diamide + 2 L-glutamate + 2 ADP + 2 phosphate + 2 H(+) [RHEA:26289]
  Ni-sirohydrochlorin + 2 L-glutamine + 2 ATP + 2 H2O = Ni-sirohydrochlorin a,c-diamide + 2 L-glutamate + 2 ADP + 2 phosphate + 2 H(+) [RHEA:52896] PMID:28225763
  Cofactors: Mg(2+)
  Evidence for the pathway: by sequence model

Sub-pathway: adenosylcobalamin from cob(II)yrinate a,c-diamide
Step 7 of 7: Adenosylcobinamide-GDP ribazoletransferase, gene cobS (Mbar_A3456), UniProt Q465W3, EC 2.7.8.26
  alpha-ribazole + adenosylcob(III)inamide-GDP = adenosylcob(III)alamin + GMP + H(+) [RHEA:16049]
  alpha-ribazole 5'-phosphate + adenosylcob(III)inamide-GDP = adenosylcob(III)alamin 5'-phosphate + GMP + H(+) [RHEA:23560]
  Cofactors: Mg(2+)
  Location: Cell membrane; Multi-pass membrane protein
  Function: Joins adenosylcobinamide-GDP and alpha-ribazole to generate adenosylcobalamin (Ado-cobalamin). Also synthesizes adenosylcobalamin 5'-phosphate from adenosylcobinamide-GDP and alpha-ribazole 5'-phosphate.
  Evidence for the pathway: by sequence model
